MAD1L1 (Homo sapiens): relations recorded in Comparative Toxicogenomics Database
Pathway Commons computed the links between genes from records about chemicals. Many just mean that two genes share a chemical or a treatment in the cited papers.

MAD1L1 has its expression controlled by ESR2 [PMID 20404318]; PPARA [PMID 19710929].
MAD1L1 is affected by 1,2-dichloroethane [PMID 37028497]; 17beta-estradiol [PMID 16474171, 20404318]; 17beta-hydroxy-17-methylestra-4,9,11-trien-3-one [PMID 17152098]; 2,2',4,4'-Tetrabromodiphenyl ether [PMID 31675489]; 2,4,6-tribromophenol [PMID 31675489]; 2,4-dibromophenyl 2,4,6-tribromophenyl ether [PMID 31675489]; 3,3',5,5'-tetrabromobisphenol A [PMID 31675489]; 4,4'-sulfonyldiphenol [PMID 31601247, 31945527]; 5-azacytidine [PMID 19194470]; Aflatoxin B2 alpha [PMID 30157460]; Arsenic [PMID 25304211]; BKM120 [PMID 36139627]; FR900359 [PMID 37730182]; Nor-9-carboxy-delta9-THC [PMID 30521419]; O-methyleugenol [PMID 26011634, 32234424]; acrolein [PMID 32699268]; aflatoxin B1 [PMID 20106945, 22100608, 27153756, 30157460, 32234424]; all-trans-retinoic acid [PMID 16140955]; alpha-pinene [PMID 32699268]; benzo[a]pyrene [PMID 20064835, 20106945, 21632981, 22316170, 26238291, 30157460 and 1 more]; benzo[a]pyrene diol epoxide I [PMID 19150397, 20382639, 26238291]; benzo[e]pyrene [PMID 30157460]; bisphenol A [PMID 16474171, 29027980, 31601247, 31675489, 32145629]; carmustine [PMID 15980968]; cisplatin [PMID 21532991, 27392435].
MAD1L1 is affected by copper(II) sulfate [PMID 19549813]; crocidolite asbestos [PMID 29523930]; cyclosporin A [PMID 27989131]; decabromodiphenyl ether [PMID 31675489]; doxorubicin [PMID 29803840]; ethyl methanesulfonate [PMID 23649840]; formaldehyde [PMID 23649840]; fulvestrant [PMID 31601247]; genistein [PMID 16474171]; ivermectin [PMID 32959892]; methapyrilene [PMID 30157460]; methyl methanesulfonate [PMID 23649840]; ozone [PMID 32699268, 35430440]; perfluorooctanoic acid [PMID 36326898]; pesticide [PMID 30248838]; phorbol 13-acetate 12-myristate [PMID 19031421]; pirinixic acid [PMID 19710929]; polychlorobiphenyl [PMID 16474171]; quercetin [PMID 14750173, 21632981]; sodium arsenite [PMID 34032870]; sotorasib [PMID 36139627]; trametinib [PMID 36139627]; triclosan [PMID 34523531]; valproic acid [PMID 29154799]; volatile organic compound [PMID 32699268].